EC 3.2.1.94: glucan 1,6-alpha-isomaltosidase (BRENDA)
Reaction: isomaltotriose + H2O = alpha-isomaltose + D-glucose
Class: glucan 1,6-alpha-isomaltosidase

Protein:
- Arthrobacter globiformis, Actinomadura sp., Actinomadura sp. R10 [Okada 1988b, Takayanagi 1987, Sawai 1981, Sawai 1978, Sawai 1976, Torii 1976, Sawai 1975, Sawai 1974, Kim 1995, Iwai 1994, Takayanagi 1994, Akita 2004, Tochihara 2004, Takayanagi 2001, Takayanagi 2002a, Takayanagi 2002b, Tonozuka 2004, Nihira 2005, Kikuchi 2006]
- T6; Arthrobacter globiformis, Arthrobacter globiformis T6 [Okada 1988a]
- g2d (Q7WSN5); Arthrobacter globiformis, Arthrobacter globiformis T6 [Okazawa 2015]
- imdA (Q6BE01); Arthrobacter dextranolyticus [Hatada 2004]

Reaction and mechanism:
- isomaltotriose + H2O = alpha-isomaltose + D-glucose (D266 acts as a general acid, D198 acts as both nucleophile in the catalytic process and +binding the substrate, D313 acts in substrate binding); Arthrobacter globiformis [Nihira 2005]
- isomaltotriose + H2O = alpha-isomaltose + D-glucose (mechanism); Arthrobacter globiformis [Tochihara 2004]

Natural substrates and products:
- glucooligosaccharides + H2O -> isomaltose + D-glucose; Arthrobacter globiformis, Actinomadura sp. [Sawai 1981]

Substrates and products:
- enzyme also hydrolyzes oligosaccharides with alpha-isomaltosyl unit in their non-reducing ends, no substrates are isopanose and maltotriose; Arthrobacter globiformis [Takayanagi 2002a]
- enzyme is highly specific for the glucosyl moiety in both hydrolysis and transglycosylation; Arthrobacter globiformis [Tonozuka 2004]
- 4-nitrophenyl alpha-isomaltoside + H2O -> 4-nitrophenol + alpha-isomaltose; Arthrobacter globiformis, Arthrobacter globiformis T6 [Okazawa 2015]
- alpha-linked gluco-oligosaccharide + H2O -> isomaltose + D-glucose; Arthrobacter globiformis [Torii 1976]
- dextran + 1-butanol <=> 1-butyl alpha-isomaltoside + H2O; Arthrobacter globiformis [Kim 1995]
- dextran + 1-propanol <=> 1-propyl alpha-isomaltoside + H2O; Arthrobacter globiformis [Kim 1995]
- dextran + ethanol <=> ethyl alpha-isomaltoside + H2O; Arthrobacter globiformis [Kim 1995]
- dextran + H2O -> alpha-isomaltose + O-alpha-D-Glcp-(1-3)-O-alpha-D-Glcp-(1-6)-D-Glc + O-alpha-D-Glcp-(1-4)-O-alpha-D-Glcp-(1-6)-D-Glc + O-alpha-D-Glcp-(1-2)-O-alpha-D-Glcp-(1-6)-D-Glc; Arthrobacter globiformis, Actinomadura sp., Actinomadura sp. R10, Arthrobacter dextranolyticus [Sawai 1981, Sawai 1978, Torii 1976, Akita 2004, Hatada 2004, Tochihara 2004, Nihira 2005]
- dextran + H2O -> alpha-isomaltose + O-alpha-D-Glcp-(1-3)-O-alpha-D-Glcp-(1-6)-D-Glc + O-alpha-D-Glcp-(1-4)-O-alpha-D-Glcp-(1-6)-D-Glc + O-alpha-D-Glcp-(1-2)-O-alpha-D-Glcp-(1-6)-D-Glc (enzyme hydrolyzes alpha-1,6-glucosidic linkages of dextran or isomalto-oligosaccharides to release exolytically alpha-isomaltose from the non-reducing ends); Arthrobacter globiformis [Takayanagi 2002b]
- dextran + methanol <=> methyl alpha-isomaltoside + H2O; Arthrobacter globiformis [Kim 1995]
- dextran + sucrose <=> 6G-alpha-isomaltosylsucrose + H2O; Arthrobacter globiformis [Kim 1995]
- dextran + trehalose <=> 6-alpha-isomaltosyltrehalose + H2O; Arthrobacter globiformis [Kim 1995]
- dextran T2000 + H2O -> isomaltose + ? (the enzyme liberates isomaltose from the non-reducing end of a polymer of dextran. It does not show alpha-N-galactosidase or alpha-N-acetylgalactosaminidase activities); Arthrobacter globiformis, Arthrobacter globiformis T6 [Okazawa 2015]
- isomaltoheptaose + H2O -> ?; Arthrobacter globiformis [Takayanagi 2002a]
- isomaltohexaose + H2O -> ?; Arthrobacter globiformis [Takayanagi 2002a]
- isomaltohexatiol + H2O -> isomaltose + Isomaltitol; Arthrobacter globiformis [Torii 1976]
- isomaltooctaose + H2O -> ?; Arthrobacter globiformis [Takayanagi 2002a]
- isomaltooligosaccharide + H2O <=> isomaltose + glucose (condensation of isomaltose to isomaltotetraose); Arthrobacter globiformis [Sawai 1975]
- isomaltooligosaccharide + H2O <=> isomaltose + glucose (product: glucose not with isomaltotetraose and isomaltohexaose); Arthrobacter globiformis [Torii 1976]
- isomaltopentaose + H2O -> ?; Arthrobacter globiformis [Takayanagi 2002a]
- isomaltotetraose + H2O -> ?; Arthrobacter globiformis [Takayanagi 2002a]
- isomaltotriitol + H2O -> isomaltose + sorbitol; Arthrobacter globiformis, Actinomadura sp., Actinomadura sp. R10 [Sawai 1981, Sawai 1974]
- isomaltotriose + H2O -> alpha-isomaltose + D-glucose; Arthrobacter globiformis, Actinomadura sp., Actinomadura sp. R10 [Takayanagi 1987, Sawai 1981, Takayanagi 2002a]
- isomaltotriose + H2O -> alpha-isomaltose + D-glucose (hydrolyzes alpha-1,6-glucosidic linkage); Arthrobacter globiformis [Takayanagi 2001]
- panose + H2O -> alpha-isomaltose + D-glucose; Arthrobacter globiformis, Actinomadura sp., Actinomadura sp. R10 [Takayanagi 1987, Sawai 1981, Sawai 1974]
- panose + H2O -> alpha-isomaltose + D-glucose (hydrolyzes alpha-1,4-glucosidic linkage); Arthrobacter globiformis [Takayanagi 2001]
- panose + H2O -> isomaltose + D-glucose; Arthrobacter globiformis, Actinomadura sp., Actinomadura sp. R10 [Takayanagi 1987, Sawai 1981, Sawai 1974]
- pullulan + H2O -> isopanose; Arthrobacter globiformis, Arthrobacter globiformis T6 [Okada 1988a]
- pullulan + H2O -> isopanose (enzyme also has a weak isopullulanase activity); Arthrobacter globiformis [Takayanagi 2001, Takayanagi 2002b]

Metals and ions:
- Co2+ (moderate activation); Arthrobacter dextranolyticus [Hatada 2004]
- Li+ (moderate activation); Arthrobacter dextranolyticus [Hatada 2004]
- Mn2+ (moderate activation); Arthrobacter dextranolyticus [Hatada 2004]

Inhibitors (-):
- no inhibitors are isopanose and maltotriose; Arthrobacter globiformis [Takayanagi 2002a]
- 1-ethyl-3-(3-dimethylaminopropyl)carbodiimide (specifically modifies carboxyl residues); Arthrobacter globiformis [Takayanagi 2002b]
- 4-chloromercuribenzoate (53% inactivation at 1 mM, 93% inactivation at 5 mM); Arthrobacter dextranolyticus [Hatada 2004]
- Ag+; Arthrobacter globiformis [Okada 1988a]
- Ag+ (partial); Arthrobacter globiformis [Okada 1988b]
- Fe3+; Arthrobacter globiformis [Okada 1988a, Okada 1988b]
- Fe3+ (48% inactivation at 25 mM); Arthrobacter dextranolyticus [Hatada 2004]
- Hg2+; Arthrobacter globiformis [Okada 1988a, Okada 1988b]
- Hg2+ (complete inactivation at 25 mM); Arthrobacter dextranolyticus [Hatada 2004]
- isomaltose; Arthrobacter globiformis [Tonozuka 2004]
- KMnO4; Arthrobacter globiformis [Okada 1988a, Okada 1988b]
- maltose; Arthrobacter globiformis [Tonozuka 2004]
- N-bromosuccinimide; Arthrobacter globiformis [Okada 1988a, Okada 1988b]

Ki:
- 2.3 mM for isomaltose; Arthrobacter globiformis [Tonozuka 2004]
- 7.8 mM for maltose; Arthrobacter globiformis [Tonozuka 2004]

KM:
- 0.093 mM for dextran T2000 (pH 5.3, 30°C, mutant D207A); Arthrobacter globiformis [Okazawa 2015]
- 0.103 mM for dextran T2000 (pH 5.3, 30°C, wild-type enzyme); Arthrobacter globiformis [Okazawa 2015]
- 0.106 mM for dextran T2000 (pH 5.3, 30°C, mutant M243A); Arthrobacter globiformis [Okazawa 2015]
- 0.109 mM for dextran T2000 (pH 5.3, 30°C, mutant D207A/N209A); Arthrobacter globiformis [Okazawa 2015]
- 108 mM for 4-nitrophenyl alpha-isomaltoside (pH 5.3, 30°C, mutant D207A/N209A); Arthrobacter globiformis [Okazawa 2015]
- 125 mM for 4-nitrophenyl alpha-isomaltoside (pH 5.3, 30°C, mutant M243A); Arthrobacter globiformis [Okazawa 2015]
- 5.4 mM for Dextran (60°C, pH 3.5); Arthrobacter dextranolyticus [Hatada 2004]
- 65.1 mM for 4-nitrophenyl alpha-isomaltoside (pH 5.3, 30°C, wild-type enzyme); Arthrobacter globiformis [Okazawa 2015]
- 95.1 mM for 4-nitrophenyl alpha-isomaltoside (pH 5.3, 30°C, mutant D207A); Arthrobacter globiformis [Okazawa 2015]

kcat:
- 0.194 s-1 for 4-nitrophenyl alpha-isomaltoside (pH 5.3, 30°C, mutant M243A); Arthrobacter globiformis [Okazawa 2015]
- 1.03 s-1 for dextran T2000 (pH 5.3, 30°C, mutant M243A); Arthrobacter globiformis [Okazawa 2015]
- 1.66 s-1 for dextran T2000 (pH 5.3, 30°C, mutant D207A); Arthrobacter globiformis [Okazawa 2015]
- 23.6 s-1 for 4-nitrophenyl alpha-isomaltoside (pH 5.3, 30°C, wild-type enzyme); Arthrobacter globiformis [Okazawa 2015]
- 3.06 s-1 for dextran T2000 (pH 5.3, 30°C, mutant D207A/N209A); Arthrobacter globiformis [Okazawa 2015]
- 496 s-1 for Dextran (60°C, pH 3.5); Arthrobacter dextranolyticus [Hatada 2004]
- 51.6 s-1 for dextran T2000 (pH 5.3, 30°C, wild-type enzyme); Arthrobacter globiformis [Okazawa 2015]
- 8.7 s-1 for 4-nitrophenyl alpha-isomaltoside (pH 5.3, 30°C, mutant D207A); Arthrobacter globiformis [Okazawa 2015]
- 9.26 s-1 for 4-nitrophenyl alpha-isomaltoside (pH 5.3, 30°C, mutant D207A/N209A); Arthrobacter globiformis [Okazawa 2015]

kcat/KM:
- 1.56 mM-1 s-1 for 4-nitrophenyl alpha-isomaltoside (pH 5.3, 30°C, mutant M243A); Arthrobacter globiformis [Okazawa 2015]
- 10.5 mM-1 s-1 for dextran T2000 (pH 5.3, 30°C, mutant M243A); Arthrobacter globiformis [Okazawa 2015]
- 17.9 mM-1 s-1 for dextran T2000 (pH 5.3, 30°C, mutant D207A); Arthrobacter globiformis [Okazawa 2015]
- 28.1 mM-1 s-1 for dextran T2000 (pH 5.3, 30°C, mutant D207A/N209A); Arthrobacter globiformis [Okazawa 2015]
- 363 mM-1 s-1 for 4-nitrophenyl alpha-isomaltoside (pH 5.3, 30°C, wild-type enzyme); Arthrobacter globiformis [Okazawa 2015]
- 501 mM-1 s-1 for dextran T2000 (pH 5.3, 30°C, wild-type enzyme); Arthrobacter globiformis [Okazawa 2015]
- 86.1 mM-1 s-1 for 4-nitrophenyl alpha-isomaltoside (pH 5.3, 30°C, mutant D207A/N209A); Arthrobacter globiformis [Okazawa 2015]
- 91.5 mM-1 s-1 for 4-nitrophenyl alpha-isomaltoside (pH 5.3, 30°C, mutant D207A); Arthrobacter globiformis [Okazawa 2015]

Specific activity:
- 0.012 µmol/min/mg (E420A mutant); Arthrobacter globiformis [Tochihara 2004]
- 0.17 µmol/min/mg (D396A mutant); Arthrobacter globiformis [Tochihara 2004]
- 0.22 µmol/min/mg (D340A mutant); Arthrobacter globiformis [Tochihara 2004]
- 0.24 µmol/min/mg (D373A mutant); Arthrobacter globiformis [Tochihara 2004]
- 0.35 µmol/min/mg (D295A mutant); Arthrobacter globiformis [Tochihara 2004]
- 0.45 µmol/min/mg (D163A mutant); Arthrobacter globiformis [Tochihara 2004]
- 0.67 µmol/min/mg (D107A mutant); Arthrobacter globiformis [Tochihara 2004]
- 0.78 µmol/min/mg (wild-type enzyme); Arthrobacter globiformis [Tochihara 2004]
- 15.3 µmol/min/mg; Arthrobacter globiformis [Sawai 1974]
- 18.8 µmol/min/mg; Arthrobacter globiformis [Okada 1988a, Okada 1988b]
- 43 µmol/min/mg; Arthrobacter dextranolyticus [Hatada 2004]
- 5 µmol/min/mg; Actinomadura sp. [Sawai 1981]

Localisation:
- extracellular; Arthrobacter globiformis, Actinomadura sp. [Sawai 1981, Sawai 1974]

Source tissue:
- culture filtrate; Arthrobacter globiformis, Actinomadura sp. [Okada 1988a, Okada 1988b, Takayanagi 1987, Sawai 1981, Sawai 1978, Sawai 1975, Sawai 1974, Kim 1995]

Variants:
- D107A (activity similar to wild-type enzyme); Arthrobacter globiformis [Tochihara 2004]
- D163A (activity similar to wild-type enzyme); Arthrobacter globiformis [Tochihara 2004]
- D198N (0.003% of wild-type activity, largely increased Kd-value); Arthrobacter globiformis [Nihira 2005]
- D207A (4fold decrease in kcat/Km for 4-nitrophenyl alpha-isomaltoside as compared to wild-type value. 28fold decrease in kcat/Km for dextran T2000 as compared to wild-type value); Arthrobacter globiformis [Okazawa 2015]
- D207A/N209A (4.2fold decrease in kcat/Km for 4-nitrophenyl alpha-isomaltoside as compared to wild-type value. 17.8fold decrease in kcat/Km for dextran T2000 as compared to wild-type value); Arthrobacter globiformis [Okazawa 2015]
- D227A (no activity of dextran hydrolysis); Arthrobacter globiformis [Tochihara 2004]
- D227E (decreased activity of dextran hydrolysis); Arthrobacter globiformis [Tochihara 2004]
- D227N (decreased activity of dextran hydrolysis); Arthrobacter globiformis [Tochihara 2004]
- D227Q (decreased activity of dextran hydrolysis); Arthrobacter globiformis [Tochihara 2004]
- D266N (0.011% of wild-type activity, without change in substrate binding ability); Arthrobacter globiformis [Nihira 2005]
- D295A (activity similar to wild-type enzyme); Arthrobacter globiformis [Tochihara 2004]
- D313N (0.002% of wild-type activity, largely increased Kd-value); Arthrobacter globiformis [Nihira 2005]
- D340A (activity similar to wild-type enzyme); Arthrobacter globiformis [Tochihara 2004]
- D342A (no activity of dextran hydrolysis); Arthrobacter globiformis [Tochihara 2004]
- D342E (decreased activity of dextran hydrolysis); Arthrobacter globiformis [Tochihara 2004]
- D342N (decreased activity of dextran hydrolysis); Arthrobacter globiformis [Tochihara 2004]
- D342Q (decreased activity of dextran hydrolysis); Arthrobacter globiformis [Tochihara 2004]
- D373A (activity similar to wild-type enzyme); Arthrobacter globiformis [Tochihara 2004]
- D396A (activity similar to wild-type enzyme); Arthrobacter globiformis [Tochihara 2004]
- E420A (activity similar to wild-type enzyme); Arthrobacter globiformis [Tochihara 2004]
- M243A (233fold decrease in kcat/Km for 4-nitrophenyl alpha-isomaltoside as compared to wild-type value. 334fold decrease in kcat/Km for dextran T2000 as compared to wild-type value); Arthrobacter globiformis [Okazawa 2015]

Subunits:
- x * 69000, SDS-PAGE; Arthrobacter globiformis [Okada 1988b]

Molecular weight:
- 65000 Da (SDS-PAGE); Arthrobacter globiformis [Tochihara 2004]
- 65500 Da (SDS-PAGE); Arthrobacter dextranolyticus [Hatada 2004]
- 65990 Da (calculated from amino acid sequence); Arthrobacter dextranolyticus [Hatada 2004]
- 69000 Da (SDS-PAGE); Arthrobacter globiformis [Takayanagi 2002b]
- 69000 Da (x * 69000, SDS-PAGE); Arthrobacter globiformis [Okada 1988b]

pH optimum:
- 3.5; Arthrobacter dextranolyticus [Hatada 2004]
- 4; Arthrobacter globiformis [Sawai 1981]
- 4-4.4; Arthrobacter globiformis [Sawai 1974]
- 5; Actinomadura sp. [Sawai 1981]
- 5.3; Arthrobacter globiformis [Okada 1988a, Okada 1988b, Takayanagi 2002b]
- 5.3 (assay at); Arthrobacter globiformis [Okazawa 2015]

pH range:
- 2.5-6 (50% activity between pH 2.5 and pH 6); Arthrobacter dextranolyticus [Hatada 2004]
- 2.5-7.5 (50% of maximum activity at pH 2.5 and 10% at pH 7.5); Arthrobacter globiformis [Sawai 1974]
- 3-7.5 (10% of maximum activity at pH 3 and 20% at pH 7.5); Actinomadura sp. [Sawai 1981]

Temperature optimum:
- 30 °C (assay at); Arthrobacter globiformis [Okazawa 2015]
- 60 °C; Arthrobacter dextranolyticus [Hatada 2004]
- 65 °C; Arthrobacter globiformis [Okada 1988a, Okada 1988b, Takayanagi 2002b]

Temperature range:
- 30-70 °C (20% of maximum activity at 30°C and 65% at 70°C); Arthrobacter globiformis [Okada 1988b]

pH stability:
- 2.8-8 (4°C, 24 h); Arthrobacter globiformis [Okada 1988a, Okada 1988b]
- 3.5-10 (enzyme is stable at pH 4-8 and stable at pH 3.5-10 with 50% of the original activity); Arthrobacter dextranolyticus [Hatada 2004]
- 4.1-8 (45°C, 2 h); Arthrobacter globiformis [Okada 1988a]

Thermal stability:
- 50 °C (stable at pH 5); Arthrobacter dextranolyticus [Hatada 2004]
- 50 °C (stable below 50); Arthrobacter globiformis [Okada 1988a, Okada 1988b]
- 60 °C (60% activity at pH 5 after 30 min); Arthrobacter dextranolyticus [Hatada 2004]
- 70 °C (20% activity after 10 min); Arthrobacter globiformis [Okada 1988a, Okada 1988b]
- 80 °C (complete inactivation after 10 min); Arthrobacter globiformis [Okada 1988a, Okada 1988b]

Oxidation stability:
- photooxidation with Rose Bengal; Arthrobacter globiformis [Okada 1988a]

Crystal structure:
- crystallized at 20°C using the hanging drop vapor diffusion method; Arthrobacter globiformis [Okazawa 2015]
- sitting drop vapor diffusion method; Arthrobacter globiformis, Arthrobacter dextranolyticus [Akita 2004, Hatada 2004]

Cloning:
- expressed in Bacillus subtilis; Arthrobacter dextranolyticus [Hatada 2004]
- expressed in Escherichia coli; Arthrobacter globiformis [Takayanagi 2001, Takayanagi 2002b, Tonozuka 2004]
- expression in Escherichia coli; Arthrobacter globiformis [Iwai 1994]
- expression in Escherichia coli BL21(DE3); Arthrobacter globiformis [Okazawa 2015]
- the signal peptide of of Arthrobacter globiformis isomaltodextranase containing the twin-arginine motif is fused with GFP, and the corresponding plasmid pPIGFP is transformed into the wild type, Corynebacterium glutamicum ATCC 1386. The signal peptide of IMD is a bona fide Tat pathway targeting signal; Arthrobacter globiformis [Kikuchi 2006]

Purification:
- 90% purity; Arthrobacter globiformis [Tochihara 2004]
- 95% pure; Arthrobacter dextranolyticus [Hatada 2004]
- recombinant enzyme; Arthrobacter globiformis [Nihira 2005]

Names used:
- AgIMD; Arthrobacter globiformis [Okazawa 2015]
- G2-dextranase; Arthrobacter globiformis [Okada 1988a]
- IMD; Arthrobacter dextranolyticus, Arthrobacter globiformis [Hatada 2004, Kikuchi 2006]
- isomalto-dextranase; Arthrobacter globiformis [Okazawa 2015]
- isomaltodextranase; Arthrobacter globiformis [Kikuchi 2006]

Organic Solvent Stability:
- Methanol assay with 20% at 37°C for 4 min; Arthrobacter globiformis [Takayanagi 1994]

References:
[Okada 1988a] Okada, G.; Takayanagi, T.; Miyahara, S.; Sawai, T. An isomalto-dextranase accompanied by isopullulanase activity from Arthrobacter globiformis T6 (1988), Agric. Biol. Chem., 52, 829-836.
[Okada 1988b] Okada, G.; Takayanagi, T.; Sawai, T. Improved purification and further characterization of an isomaltodextranase from Arthrobacter globiformis T6 (1988), Agric. Biol. Chem., 52, 495-501.
[Takayanagi 1987] Takayanagi, T.; Okada, G.; Chiba, S. Quantitative study of the anomeric forms of isomaltose and glucose produced by isomalto-dextranase and glucodextranase (1987), Agric. Biol. Chem., 51, 2337-2341.
[Sawai 1981] Sawai, T.; Ohara, S.; Ichimi, Y.; Okaji, S.; Hisada, K.; Fukaya, N. Purification and some properties of the isomaltodextranase of Actinomadura strain R10 and comparison with that of Arthrobacter globiformis T6 (1981), Carbohydr. Res., 89, 289-299.
[Sawai 1978] Sawai, T.; Tohyama, T.; Natsumi, T. Hydrolysis of fourteen native dextrans by Arthrobacter isomaltodextranase and correlation with dextran structure (1978), Carbohydr. Res., 66, 195-205.
[Sawai 1976] Sawai, T.; Ukigai, Y.; Nawa, A. Identification of an isomalto-dextranase producing bacterium, Arthrobacter globiformis (1976), Agric. Biol. Chem., 40, 1249-1250.
[Torii 1976] Torii, M.; Sakakibara, K.; Misaki, A.; Sawai, T. Degradation of alpha-linked D-gluco-oligosaccharides and dextrans by an isomalto-dextranase preparation from Arthrobacter globiformis T6 (1976), Biochem. Biophys. Res. Commun., 70, 459-464.
[Sawai 1975] Sawai, T.; Niwa, Y. Transisomaltosylation activity of a bacterial isomalto-dextranase (1975), Agric. Biol. Chem., 39, 1077-1083.
[Sawai 1974] Sawai, T.; Toriyama, K.; Yano, K. A bacterial dextranase releasing only isomaltose from dextrans (1974), J. Biochem., 75, 105-112.
[Kim 1995] Kim, Y.K.; Tsumuraya, Y.; Sakano, Y. Enzymatic preparation of novel non-reducing oligosaccharides having an isomaltosyl residue by using the transfer action of isomaltodextranase from Arthrobacter globiformis T6 (1995), Biosci. Biotechnol. Biochem., 59, 1367-1369.
[Iwai 1994] Iwai, A.; Ito, H.; Mizuno, T.; Mori, H.; Matsui, H.; Honma, M.; Okada, G.; Chiba, S. Molecular cloning and expression of an isomalto-dextranase gene from Arthrobacter globiformis T6 (1994), J. Bacteriol., 176, 7730-7734.
[Takayanagi 1994] Takayanagi, T.; Kimura, A.; Okada, G.; Chiba, S. Identification of ionizable groups essential to the activity of isomalto-dextranase from Arthrobacter globiformis (1994), Biosci. Biotechnol. Biochem., 58, 1995-1999.
[Akita 2004] Akita, M.; Mizuno, M.; Tonozuka, T.; Sakano, Y.; Matsui, H.; Hidaka, Y.; Hatada, Y.; Ito, S.; Horikoshi, K. Crystallization and preliminary X-ray study of isomaltodextranase from Arthrobacter globiformis (2004), Acta Crystallogr. Sect. D, 60, 572-573.
[Hatada 2004] Hatada, Y.; Hidaka, Y.; Nogi, Y.; Uchimura, K.; Katayama, K.; Li, Z.; Akita, M.; Ohta, Y.; Goda, S.; Ito, H.; Matsui, H.; Ito, S.; Horikoshi, K. Hyper-production of an isomalto-dextranase of an Arthrobacter sp. by a proteases-deficient Bacillus subtilis: sequencing, properties, and crystallization of the recombinant enzyme (2004), Appl. Microbiol. Biotechnol., 65, 583-592.
[Tochihara 2004] Tochihara, T.; Sasaki, K.; Araki, O.; Morimoto, N.; Watanabe, K.; Hatada, Y.; Ito, S.; Ito, H.; Matsui, H. Site-directed mutagenesis establishes aspartic acids-227 and -342 as essential for enzyme activity in an isomalto-dextranase from Arthrobacter globiformis (2004), Biotechnol. Lett., 26, 659-664.
[Takayanagi 2001] Takayanagi, T.; Kimura, A.; Matsui, H.; Okada, G.; Chiba, S. Evidence for a single active site on isomalto-dextranase with hydrolysis activities of alpha-1,6- and alpha-1,4-glucosidic linkages (2001), J. Appl. Glycosci., 48, 55-61.
[Takayanagi 2002a] Takayanagi, T.; Kimura, A.; Matsui, H. Evaluation of subsite affinities of isomalto-dextranase from Arthrobacter globiformis (2002), J. Appl. Glycosci., 49, 123-127.
[Takayanagi 2002b] Takayanagi, T. Enzymological studies on isomalto-dextranase from Arthrobacter globiformis (2002), J. Appl. Glycosci., 49, 57-62.
[Tonozuka 2004] Tonozuka, T.; Suzuki, S.; Ikehara, Y.; Mizuno, M.; Kim, Y.K.; Nishikawa, A.; Sakano, Y. Heterologous production and characterization of Arthrobacter globiformis T6 isomalto-dextranase (2004), J. Appl. Glycosci., 51, 27-32.
[Nihira 2005] Nihira, T.; Mizuno, M.; Tonozuka, T.; Sakano, Y.; Mori, T.; Okahata, Y. Kinetic studies of site-directed mutational isomalto-dextranase-catalyzed hydrolytic reactions on a 27 MHz quartz-crystal microbalance (2005), Biochemistry, 44, 9456-9461.
[Kikuchi 2006] Kikuchi, Y.; Date, M.; Itaya, H.; Matsui, K.; Wu, L.F. Functional analysis of the twin-arginine translocation pathway in Corynebacterium glutamicum ATCC 13869 (2006), Appl. Environ. Microbiol., 72, 7183-7192.
[Okazawa 2015] Okazawa, Y.; Miyazaki, T.; Yokoi, G.; Ishizaki, Y.; Nishikawa, A.; Tonozuka, T. Crystal structure and mutational analysis of isomalto-dextranase, a member of glycoside hydrolase family 27 (2015), J. Biol. Chem., 290, 26339-26349 .